Reactions with no subsystem in Azotobacter vinelandii (part 6 of 9)
Subsystem of Tec-Campos2020 - Azotobacter vinelandii DJ metabolism (BioModels MODEL2204190001), a genome-scale metabolic model of Azotobacter vinelandii. It holds 1336 reactions and 902 genes.

- 1,5-Diaminopentane + S-Adenosylmethioninamine => H+ + 5-Methylthioadenosine + N-3-aminopropyl-1,5-diaminopentane in the cytosol. Aminopropylcadaverine synthase (EC 2.5.1, 2.5.1.16), encoded by Avin_23820.
- S-Adenosyl-L-methionine + 2-Octaprenyl-3-methyl-5-hydroxy-6-methoxy-1,4-benzoquinol => H+ + Ubiquinol-8 + S-Adenosyl-L-homocysteine in the cytosol. 3-Dimethylubiquinonol 3-methyltransferase (EC 2.1.1.64), encoded by Avin_15760.
- S-Adenosyl-L-methionine + 2-Octaprenyl-6-hydroxyphenol => H+ + S-Adenosyl-L-homocysteine + 2-Octaprenyl-6-methoxyphenol in the cytosol. 2-octaprenyl-6-hydroxyphenol methylase (EC 2.1.1.222), encoded by Avin_15760.
- H+ + O2 + 2-Octaprenyl-6-methoxyphenol + NADPH => NADP+ + H2O + 2-Octaprenyl-6-methoxy-1,4-benzoquinol in the cytosol. 2-octaprenyl-6-methoxyphenol hydroxylase (NADPH), encoded by Avin_47260 or Avin_47270.
- S-Adenosyl-L-methionine + 2-Octaprenyl-6-methoxy-1,4-benzoquinol => H+ + S-Adenosyl-L-homocysteine + 2-Octaprenyl-3-methyl-6-methoxy- 1,4-benzoquinol in the cytosol. 2-Octaprenyl-6-methoxy-benzoquinol methylase (EC 2.1.1.201), encoded by Avin_45410.
- H+ + O2 + NADPH + 2-Octaprenyl-3-methyl-6-methoxy- 1,4-benzoquinol => NADP+ + 2-Octaprenyl-3-methyl-5-hydroxy-6-methoxy-1,4-benzoquinol + H2O in the cytosol. 2-Octaprenyl-3-methyl-6-methoxy-1,4-benzoquinol hydroxylase (NADPHl), encoded by Avin_47310.
- 0.5 O2 + 2-Octaprenyl-3-methyl-6-methoxy- 1,4-benzoquinol => 2-Octaprenyl-3-methyl-5-hydroxy-6-methoxy-1,4-benzoquinol in the cytosol. 2-Octaprenyl-3-methyl-6-methoxy-1,4-benzoquinol hydroxylase, encoded by Avin_47310.
- 0.5 O2 + 2-Octaprenyl-6-methoxyphenol => 2-Octaprenyl-6-methoxy-1,4-benzoquinol in the cytosol. 2-octaprenyl-6-methoxyphenol hydroxylase, encoded by Avin_47320.
- 2 S-Adenosyl-L-methionine + Coproporphyrinogen III => 2 L-Methionine + 2 5'-Deoxyadenosine + Protoporphyrinogen IX + 2 CO2 in the cytosol. Oxygen Independent coproporphyrinogen-III oxidase (EC 1.3.98.3, 1.3.99.22), encoded by Avin_19920.
- 2 S-Adenosyl-L-methionine + Uroporphyrinogen III => H+ + Dihydrosirohydrochlorin + 2 S-Adenosyl-L-homocysteine in the cytosol. Uroporphyrinogen methyltransferase (EC 2.1.1.107), encoded by Avin_23340 or Avin_28170 or Avin_47580.
- NAD+ + Dihydrosirohydrochlorin => H+ + Sirohydrochlorin + NADH in the cytosol. Sirohydrochlorin dehydrogenase (NAD) (EC 1.3.1.76), encoded by Avin_23340 or Avin_28170.
- S-Adenosyl-L-methionine + Malonyl CoA => Malonyl-CoA methyl ester + S-Adenosyl-L-homocysteine in the cytosol. Malonyl-CoA methyltransferase, encoded by Avin_06010.
- H+ + Malonyl-CoA methyl ester + Malonyl-[acyl-carrier protein] => 3-Oxo-glutaryl-[acyl-carrier protein] methyl ester + CoA + CO2 in the cytosol. 3-Oxo-glutaryl-[ACP] methyl ester synthase, encoded by Avin_05510 or Avin_29060 or Avin_14940.
- H+ + 3-Oxo-glutaryl-[acyl-carrier protein] methyl ester + NADPH => 3-Hydroxyglutaryl-[acyl-carrier protein] methyl ester + NADP+ in the cytosol. 3-Oxo-glutaryl-[ACP] methyl ester reductase, encoded by Avin_14920 or Avin_23650.
- 3-Hydroxyglutaryl-[acyl-carrier protein] methyl ester => Enoylglutaryl-[acyl-carrier protein] methyl ester + H2O in the cytosol. 3-Oxo-glutaryl-[ACP] methyl ester dehydratase (EC 4.2.1.59), encoded by Avin_38880.
- H+ + Enoylglutaryl-[acyl-carrier protein] methyl ester + NADPH => Glutaryl-[acyl-carrier protein] methyl ester + NADP+ in the cytosol. Enoylglutaryl-[ACP] methyl ester reductase (EC 1.3.1.10), encoded by Avin_29690 or Avin_44040.
- H+ + Glutaryl-[acyl-carrier protein] methyl ester + Malonyl-[acyl-carrier protein] => 3-Oxo-pimeloyl-[acyl-carrier protein] methyl ester + CO2 + Acyl carrier protein in the cytosol. 3-Oxo-pimeloyl-[ACP] methyl ester synthase, encoded by Avin_29060.
- H+ + 3-Oxo-pimeloyl-[acyl-carrier protein] methyl ester + NADPH => 3-Hydroxypimeloyl-[acyl-carrier protein] methyl ester + NADP+ in the cytosol. 3-Oxo-pimeloyl-[ACP] methyl ester reductase, encoded by Avin_14920 or Avin_23650.
- 3-Hydroxypimeloyl-[acyl-carrier protein] methyl ester => Enoylpimeloyl-[acyl-carrier protein] methyl ester + H2O in the cytosol. 3-Oxo-pimeloyl-[ACP] methyl ester dehydratase (EC 4.2.1.59), encoded by Avin_38880.
- H+ + Enoylpimeloyl-[acyl-carrier protein] methyl ester + NADPH => Pimeloyl-[acyl-carrier protein] methyl ester + NADP+ in the cytosol. Enoylpimeloyl-[ACP] methyl ester reductase (EC 1.3.1.10), encoded by Avin_29690 or Avin_44040.
- Pimeloyl-[acyl-carrier protein] methyl ester + H2O => Pimeloyl-[acyl-carrier protein] + Methanol in the cytosol. Pimeloyl-[ACP] methyl ester esterase (EC 3.1.1.85), encoded by Avin_06000.
- Hydrogen peroxide + Methanol => Formaldehyde + 2 H2O in the cytosol. Peroxidase (multiple substrates) (EC 1.11.1.21, 1.11.1.6, 1.11.1.7), encoded by Avin_05880.
- S-Adenosyl-L-methionine + L-Tyrosine + NADPH => H+ + L-Methionine + P-Cresol + 5'-Deoxyadenosine + NADP+ + Dehydroglycine in the cytosol. Tyrosine lyase (EC 4.1.99.19), encoded by Avin_02980.
- H+ + IscS with bound sulfur + ATP + 1-deoxy-D-xylulose 5-phosphate + Dehydroglycine + NADPH => Diphosphate + NADP+ + 2 H2O + 4-Methyl-5-(2-phosphoethyl)-thiazole + IscS sulfur acceptor protein + AMP + CO2 in the cytosol. Thiazole phosphate synthesis, encoded by Avin_45840 and (Avin_01630 or Avin_40400) and Avin_02970.
- S-Adenosyl-L-methionine + Prephenate => Phenylpyruvate + H2O + Carboxy-S-adenosyl-L-methionine in the cytosol. Carboxy-S-adenosyl-L-methionine synthase, encoded by Avin_13860.
- S-Adenosyl-L-methionine + Cobalt-precorrin 3 => S-Adenosyl-L-homocysteine + Cobalt-precorrin 4 in the cytosol. Precorrin-3B C17-methyltransferase (EC 2.1.1.131), encoded by Avin_33080.
- O-Phospho-L-serine + H2O => L-Serine + Phosphate in the cytosol. Phosphoserine phosphatase (L-serine) (EC 3.1.3.3), encoded by Avin_07410.
- L-Serine + Indole => L-Tryptophan + H2O in the cytosol. Tryptophan synthase (indole) (EC 4.2.1.122, 4.2.1.20), encoded by Avin_02120 and Avin_02130.
- ATP + L-Tryptophan + TRNA(Trp) => Diphosphate + AMP + L-Tryptophanyl-tRNA(Trp) in the cytosol. Tryptophanyl-tRNA synthetase (EC 6.1.1.2), encoded by Avin_13010.
- L-Serine => Ammonium + Pyruvate in the cytosol. L-serine deaminase (EC 4.3.1.15, 4.3.1.17, 4.3.1.19), encoded by Avin_26040.
- H+ + L-Serine + ATP <=> Diphosphate + L-seryl-AMP in the cytosol. (L-seryl)adenylate synthase, encoded by Avin_09640 or Avin_21010 or Avin_21130 or Avin_25230 or Avin_25250 or Avin_25550 or Avin_25560.
- L-Serine + C'-(3-Indolyl)-glycerol 3-phosphate => Glyceraldehyde 3-phosphate + L-Tryptophan + H2O in the cytosol. Tryptophan synthase (indoleglycerol phosphate) (EC 4.2.1.20), encoded by Avin_02120 and Avin_02130.
- L-Serine + NADP+ <=> H+ + 2-Aminomalonate semialdehyde + NADPH in the cytosol. L-serine dehydrogenase (EC 1.1.1.276), encoded by Avin_16870 or Avin_30890.
- NADP+ + D-Serine <=> H+ + 2-Aminomalonate semialdehyde + NADPH in the cytosol. D-serine dehydrogenase, encoded by Avin_16870 or Avin_30890.
- L-Serine + ATP + TRNA(Ser) => Diphosphate + AMP + L-Seryl-tRNA(Ser) in the cytosol. Seryl-tRNA synthetase (EC 6.1.1.11), encoded by Avin_28180.
- L-Serine + ATP + TRNA(SeCys) => Diphosphate + AMP + L-Seryl-tRNA(Sec) in the cytosol. Seryl-tRNA synthetase (selenocystein) (EC 6.1.1.11), encoded by Avin_28180.
- L-Homoserine + O-Phospho-L-serine => L-Serine + O-Phospho-L-homoserine in the cytosol. Phosphoserine:homoserine phosphotransferase, encoded by Avin_05480.
- H2O + O-Phospho-L-homoserine => L-Threonine + Phosphate in the cytosol. Threonine synthase (EC 4.2.3.1), encoded by Avin_39480.
- L-Threonine + NAD+ => H+ + L-2-Amino-3-oxobutanoate + NADH in the cytosol. L-threonine dehydrogenase (EC 1.1.1.103), encoded by Avin_07980.
- NADP+ + L-Allo-threonine <=> H+ + L-2-Amino-3-oxobutanoate + NADPH in the cytosol. L-allo-threonine dehydrogenase (EC 1.1.1.381), encoded by Avin_16870 or Avin_30890.
- L-Threonine => Ammonium + 2-Oxobutanoate in the cytosol. L-threonine deaminase (EC 4.3.1.19), encoded by Avin_48270.
- L-Threonine => Glycine + Acetaldehyde in the cytosol. Threonine aldolase (EC 4.1.2.48, 4.1.2.5), encoded by Avin_40970.
- L-Threonine + ATP + TRNA(Thr) => Diphosphate + AMP + L-Threonyl-tRNA(Thr) in the cytosol. Threonyl-tRNA synthetase (EC 6.1.1.3), encoded by Avin_20420.
- L-Threonine + O-Phospho-L-serine => L-Serine + L-Threonine O-3-phosphate in the cytosol. Threonine phosphotransferase, encoded by Avin_05480.
- NAD+ + O-Phospho-4-hydroxy-L-threonine + 1-deoxy-D-xylulose 5-phosphate => H+ + Phosphate + Pyridoxine 5'-phosphate + 2 H2O + NADH + CO2 in the cytosol. Pyridoxine 5'-phosphate synthase, encoded by Avin_13830 and Avin_46820.
- O2 + Pyridoxine 5'-phosphate => Pyridoxal 5'-phosphate + Hydrogen peroxide in the cytosol. Pyridoxine 5'-phosphate oxidase (EC 1.4.3.5), encoded by Avin_19500.
- IscS with bound sulfur + MoaD Protein with bound AMP + NADH => NAD+ + MoaD Protein with thiocarboxylate + IscS sulfur acceptor protein + AMP in the cytosol. MoaD sulfuration (nadh, assumed), encoded by (Avin_11270 and Avin_01630) or Avin_40400.
- Cyclic pyranopterin monophosphate + Copper + 2 MoaD Protein with thiocarboxylate => 5 H+ + Molybdopterin + 2 MoaD Protein with carboxylate in the cytosol. Molybdopterin synthase, encoded by (Avin_11280 or Avin_02710) and Avin_11270.
- H+ + ATP + MoaD Protein with carboxylate => MoaD Protein with bound AMP + Diphosphate in the cytosol. Molybdopterin synthase sulfurylase, encoded by Avin_41450.
- H+ + Phosphate + Dodecanoyl-ACP (n-C12:0ACP) => Dodecanoly-phosphate (n-C12:0) + Acyl carrier protein in the cytosol. Acyl-(acyl carrier protein):phosphate acyltransferase (C12:0), encoded by Avin_14930 and Avin_14900.
- H2O + Dodecanoyl-ACP (n-C12:0ACP) => H+ + Dodecanoate (n-C12:0) + Acyl carrier protein in the cytosol. Fatty-acyl-ACP hydrolase (EC 3.1.2.21), encoded by Avin_37780.
- 2-Acyl-sn-glycero-3-phosphoethanolamine (n-C12:0) + ATP + Dodecanoate (n-C12:0) => Phosphatidylethanolamine (didodecanoyl, n-C12:0) + Diphosphate + AMP in the cytosol. 2-acyl-glycerophospho-ethanolamine acyltransferase (n-C12:0), encoded by Avin_01340.
- 2-Acyl-sn-glycero-3-phosphoglycerol (n-C12:0) + ATP + Dodecanoate (n-C12:0) => Phosphatidylglycerol (didodecanoyl, n-C12:0) + Diphosphate + AMP in the cytosol. 2-acyl-glycerophospho-glycerol acyltransferase (n-C12:0), encoded by Avin_01340.
- H+ + Trans-Dodec-2-enoyl-[acyl-carrier protein] + NADH => NAD+ + Dodecanoyl-ACP (n-C12:0ACP) in the cytosol. Enoyl-[acyl-carrier-protein] reductase (NADH) (n-C12:0) (EC 2.3.1.-), encoded by Avin_29690 or Avin_44040.
- UDP-2,3-bis(3-hydroxytetradecanoyl)glucosamine + H2O => 2 H+ + UMP + 2,3-Bis(3-hydroxytetradecanoyl)-beta-D-glucosaminyl 1-phosphate in the cytosol. UDP-sugar hydrolase (EC 3.6.1.54), encoded by Avin_23500.
- UDP-2,3-bis(3-hydroxytetradecanoyl)glucosamine + 2,3-Bis(3-hydroxytetradecanoyl)-beta-D-glucosaminyl 1-phosphate => H+ + Lipid A Disaccharide + UDP in the cytosol. Lipid A disaccaride synthase (EC 2.4.1.182), encoded by Avin_38860.
- ATP + Lipid A Disaccharide => H+ + ADP + 2,3,2'3'-Tetrakis(beta-hydroxymyristoyl)-D-glucosaminyl-1,6-beta-D-glucosamine 1,4'-bisphosphate in the cytosol. Tetraacyldisaccharide 4'kinase (EC 2.7.1.130), encoded by Avin_14760.
- (R)-3-Hydroxytetradecanoyl-[acyl-carrier protein] => H2O + Trans-Tetradec-2-enoyl-[acyl-carrier protein] in the cytosol. 3-hydroxyacyl-[acyl-carrier-protein] dehydratase (n-C14:0) (EC 2.3.1.-, 2.3.1.85, 2.3.1.86), encoded by Avin_29050 or Avin_38880.
- H+ + Trans-Tetradec-2-enoyl-[acyl-carrier protein] + NADH => NAD+ + Myristoyl-ACP (n-C14:0ACP) in the cytosol. Enoyl-[acyl-carrier-protein] reductase (NADH) (n-C14:0) (EC 2.3.1.-), encoded by Avin_29690 or Avin_44040.
- KDO(2)-lipid IV(A) with palmitoleoyl + Myristoyl-ACP (n-C14:0ACP) => Cold adapted KDO(2)-lipid (A) + Acyl carrier protein in the cytosol. Endotoxin Synthesis (myristoyl transferase), encoded by Avin_34960.
- Glycerol 3-phosphate + Myristoyl-ACP (n-C14:0ACP) => 1-tetradecanoyl-sn-glycerol 3-phosphate + Acyl carrier protein in the cytosol. Glycerol-3-phosphate acyltransferase (C14:0) (EC 2.3.1.15), encoded by Avin_14930 or Avin_41290 or Avin_46960.
- H+ + Malonyl-[acyl-carrier protein] + Myristoyl-ACP (n-C14:0ACP) => 3-Oxohexadecanoyl-[acyl-carrier protein] + CO2 + Acyl carrier protein in the cytosol. 3-oxoacyl-[acyl-carrier-protein] synthase (n-C16:0) (EC 2.3.1.86), encoded by Avin_29060 or Avin_14940.
- H+ + NADPH + 3-Oxohexadecanoyl-[acyl-carrier protein] <=> NADP+ + R-3-hydroxypalmitoyl-[acyl-carrier protein] in the cytosol. 3-oxoacyl-[acyl-carrier-protein] reductase (n-C16:0) (EC 1.1.1.100, 2.3.1.-, 2.3.1.85), encoded by Avin_14920 or Avin_23650.
- R-3-hydroxypalmitoyl-[acyl-carrier protein] => Trans-Hexadec-2-enoyl-[acyl-carrier protein] + H2O in the cytosol. 3-hydroxyacyl-[acyl-carrier-protein] dehydratase (n-C16:0) (EC 2.3.1.-, 2.3.1.85, 2.3.1.86), encoded by Avin_29050 or Avin_38880.
- H+ + Trans-Hexadec-2-enoyl-[acyl-carrier protein] + NADPH => NADP+ + Palmitoyl-ACP (n-C16:0ACP) in the cytosol. Enoyl-[acyl-carrier-protein] reductase (NADPH) (n-C16:0) (EC 1.3.1.10), encoded by Avin_29690 or Avin_44040.
- H+ + Malonyl-[acyl-carrier protein] + Palmitoyl-ACP (n-C16:0ACP) => 3-Oxooctadecanoyl-[acyl-carrier protein] + CO2 + Acyl carrier protein in the cytosol. 3-oxoacyl-[acyl-carrier-protein] synthase (n-C18:0) (EC 2.3.1.41), encoded by Avin_14940 or Avin_29060.
- H+ + 3-Oxooctadecanoyl-[acyl-carrier protein] + NADPH <=> (R)-3-Hydroxyoctadecanoyl-[acyl-carrier protein] + NADP+ in the cytosol. 3-oxoacyl-[acyl-carrier-protein] reductase (n-C18:0) (EC 1.1.1.100), encoded by Avin_14920 or Avin_23650.
- (R)-3-Hydroxyoctadecanoyl-[acyl-carrier protein] => Trans-octadec-2-enoyl-[acyl-carrier protein] + H2O in the cytosol. 3-hydroxyacyl-[acyl-carrier-protein] dehydratase (n-C18:0) (EC 2.3.1.-, 4.2.1.-, 4.2.1.61), encoded by Avin_29050 or Avin_38880.
- H+ + Trans-octadec-2-enoyl-[acyl-carrier protein] + NADH => NAD+ + Octadecanoyl-ACP (n-C18:0ACP) in the cytosol. Enoyl-[acyl-carrier-protein] reductase (NADH) (n-C18:0) (EC 1.3.1.9), encoded by Avin_29690 or Avin_44040.
- H+ + Phosphate + Octadecanoyl-ACP (n-C18:0ACP) => Octadecanoyl-phosphate (n-C18:0) + Acyl carrier protein in the cytosol. Acyl-(acyl carrier protein):phosphate acyltransferase (C18:0), encoded by Avin_14930 and Avin_14900.
- H+ + Trans-octadec-2-enoyl-[acyl-carrier protein] + NADPH => NADP+ + Octadecanoyl-ACP (n-C18:0ACP) in the cytosol. Enoyl-[acyl-carrier-protein] reductase (NADPH) (n-C18:0) (EC 1.3.1.10), encoded by Avin_29690 or Avin_44040.
- H+ + Phosphate + Palmitoyl-ACP (n-C16:0ACP) => Hexadecanoyl-phosphate (n-C16:0) + Acyl carrier protein in the cytosol. Acyl-(acyl carrier protein):phosphate acyltransferase (C16:0), encoded by Avin_14930 and Avin_14900.
- H2O + Palmitoyl-ACP (n-C16:0ACP) => H+ + Hexadecanoate (n-C16:0) + Acyl carrier protein in the cytosol. Fatty-acyl-ACP hydrolase (EC 3.1.2.14), encoded by Avin_37780.
- H+ + Trans-Hexadec-2-enoyl-[acyl-carrier protein] + NADH => NAD+ + Palmitoyl-ACP (n-C16:0ACP) in the cytosol. Enoyl-[acyl-carrier-protein] reductase (NADH) (n-C16:0) (EC 1.3.1.9), encoded by Avin_29690 or Avin_44040.
- H+ + Phosphate + Myristoyl-ACP (n-C14:0ACP) => Tetradecanoyl-phosphate (n-C14:0) + Acyl carrier protein in the cytosol. Acyl-(acyl carrier protein):phosphate acyltransferase (C14:0), encoded by Avin_14930 and Avin_14900.
- H2O + Myristoyl-ACP (n-C14:0ACP) => H+ + Tetradecanoate (n-C14:0) + Acyl carrier protein in the cytosol. Fatty-acyl-ACP hydrolase (EC 3.1.2.14), encoded by Avin_37780.
- ATP + Tetradecanoate (n-C14:0) + 2-Acyl-sn-glycero-3-phosphoglycerol (n-C14:0) => Diphosphate + Phosphatidylglycerol (ditetradecanoyl, n-C14:0) + AMP in the cytosol. 2-acyl-glycerophospho-glycerol acyltransferase (n-C14:0), encoded by Avin_01340.
- 2-Acyl-sn-glycero-3-phosphoethanolamine (n-C14:0) + ATP + Tetradecanoate (n-C14:0) => Diphosphate + Phosphatidylethanolamine (ditetradecanoyl, n-C14:0) + AMP in the cytosol. 2-acyl-glycerophospho-ethanolamine acyltransferase (n-C14:0), encoded by Avin_01340.
- H+ + Trans-Tetradec-2-enoyl-[acyl-carrier protein] + NADPH => NADP+ + Myristoyl-ACP (n-C14:0ACP) in the cytosol. Enoyl-[acyl-carrier-protein] reductase (NADPH) (n-C14:0) (EC 2.3.1.86), encoded by Avin_29690 or Avin_44040.
- (R)-3-Hydroxytetradecanoyl-[acyl-carrier protein] + UDP-3-N-(3-hydroxytetradecanoyl)-glucose-2,3-diamine => H+ + Acyl carrier protein + UDP-2,3-bis(3-hydroxytetradecanoyl)glucosediamine in the cytosol. UDP-3-N-(3-hydroxymyristoyl)glucosediamine 2-N-acyltransferase, encoded by Avin_38890.
- 2,3-Bis(3-hydroxytetradecanoyl)-beta-D-glucosediamine 1-phosphate + UDP-2,3-bis(3-hydroxytetradecanoyl)glucosediamine => H+ + UDP + Lipid A Disaccharide (glucosediaminyl) in the cytosol. Lipid A disaccaride synthase (glucosediaminyl), encoded by Avin_38860.
- CMP-3-deoxy-D-manno-octulosonate + KDO-lipid IV(A) (glucosediaminyl) => H+ + CMP + KDO(2)-lipid IV(A) (glucosediaminyl) in the cytosol. 3-deoxy-D-manno-octulosonic acid transferase (glucosediaminyl), encoded by Avin_44610.
- CMP-3-deoxy-D-manno-octulosonate + 2,3,2'3'-Tetrakis(beta-hydroxymyristoyl)-D-glucosaminyl-1,6-beta-D-glucosediaminyl 1,4'-bisphosphate => H+ + CMP + KDO-lipid IV(A) (glucosediaminyl) in the cytosol. 3-deoxy-D-manno-octulosonic acid transferase (glucosediaminyl), encoded by Avin_44610.
- D-Glycerate 2-phosphate <=> 3-Phospho-D-glycerate in the cytosol. Phosphoglycerate mutase (EC 5.4.2.1, 5.4.2.11, 5.4.2.12), encoded by Avin_04670 or Avin_27440.
- 3-Phospho-D-glycerate + NAD+ => H+ + NADH + 3-Phosphohydroxypyruvate in the cytosol. Phosphoglycerate dehydrogenase (EC 1.1.1.95), encoded by Avin_48330 or Avin_39750.
- ATP + (R)-Glycerate => H+ + 3-Phospho-D-glycerate + ADP in the cytosol. Glycerate kinase (EC 2.7.1.31), encoded by Avin_43390.
- D-Glyceraldehyde + NAD+ + H2O <=> 2 H+ + (R)-Glycerate + NADH in the cytosol. D-Glyceraldehyde dehydrogenase (EC 1.2.1.3), encoded by Avin_48010.
- Hydroxypyruvate <=> 2-Hydroxy-3-oxopropanoate in the cytosol. Hydroxypyruvate isomerase (EC 5.3.1.22), encoded by Avin_43410.
- H+ + Menaquinone 8 + NADH => NAD+ + Menaquinol 8 in the cytosol. NADH dehydrogenase (menaquinone-8 & 0 protons), encoded by Avin_12000 or Avin_00380 or Avin_36830.
- L-Malate + Menaquinone 8 => Menaquinol 8 + Oxaloacetate in the cytosol. Malate dehydrogenase (menaquinone 8 as acceptor), encoded by Avin_04080 or Avin_41330.
- H+ + Menaquinone 8 + NADPH => NADP+ + Menaquinol 8 in the cytosol. NADPH Quinone Reductase (Menaquinone-8), encoded by Avin_46260.
- FADH2 + Menaquinone 8 => Menaquinol 8 + FAD in the cytosol. Menaquinone:FAD oxidoreductase, encoded by (Avin_10520 and Avin_10530 and Avin_10540) or (Avin_15190 and Avin_10520 and Avin_43330) or (Avin_16420 and Avin_16410 and Avin_43330).
- Orotidine 5'-phosphate + Diphosphate <=> 5-Phospho-alpha-D-ribose 1-diphosphate + Orotate in the cytosol. Orotate phosphoribosyltransferase (EC 2.4.2.10), encoded by Avin_02880.
- Uracil + 5-Phospho-alpha-D-ribose 1-diphosphate => UMP + Diphosphate in the cytosol. Uracil phosphoribosyltransferase (EC 2.4.2.9), encoded by Avin_41360.
- ATP + 5-Phospho-alpha-D-ribose 1-diphosphate => 1-(5-Phosphoribosyl)-ATP + Diphosphate in the cytosol. ATP phosphoribosyltransferase (EC 2.4.2.17), encoded by Avin_12920.
- 1-(5-Phosphoribosyl)-ATP + H2O => 1-(5-Phosphoribosyl)-AMP + H+ + Diphosphate in the cytosol. Phosphoribosyl-ATP pyrophosphatase (EC 3.6.1.31), encoded by Avin_45450.
- 1-(5-Phosphoribosyl)-AMP + H2O => 1-(5-Phosphoribosyl)-5-[(5-phosphoribosylamino)methylideneamino]imidazole-4-carboxamide in the cytosol. Phosphoribosyl-AMP cyclohydrolase (EC 3.5.4.19), encoded by Avin_45440.
- 1-(5-Phosphoribosyl)-5-[(5-phosphoribosylamino)methylideneamino]imidazole-4-carboxamide <=> 5-[(5-phospho-1-deoxyribulos-1-ylamino)methylideneamino]-1-(5-phosphoribosyl)imidazole-4-carboxamide in the cytosol. 1-(5-phosphoribosyl)-5-[(5-phosphoribosylamino)methylideneamino)imidazole-4-carboxamide isomerase (EC 5.3.1.16), encoded by Avin_04620.
- Alpha-D-Ribose 5-phosphate + ATP <=> H+ + 5-Phospho-alpha-D-ribose 1-diphosphate + AMP in the cytosol. Phosphoribosylpyrophosphate synthetase (EC 2.7.6.1), encoded by Avin_41520.
- Ubiquinone-8 + L-Lactate => Ubiquinol-8 + Pyruvate in the cytosol. L-Lactate dehydrogenase (ubiquinone) (EC 1.1.2.3), encoded by Avin_12350 or Avin_43080 or Avin_43090 or Avin_43100.
- NAD+ + D-Erythrose 4-phosphate + H2O <=> 2 H+ + NADH + 4-Phospho-D-erythronate in the cytosol. Erythrose 4-phosphate dehydrogenase (EC 1.2.1.72), encoded by Avin_05580 or Avin_25890.
- NAD+ + 4-Phospho-D-erythronate <=> H+ + 2-Oxo-3-hydroxy-4-phosphobutanoate + NADH in the cytosol. Erythronate 4-phosphate (4per) dehydrogenase (EC 1.1.1.290), encoded by Avin_29870.
- Glycerol 3-phosphate + Cis-hexadec-9-enoyl-[acyl-carrier protein] (n-C16:1) => 1-hexadec-9-enoyl-sn-glycerol 3-phosphate + Acyl carrier protein in the cytosol. Glycerol-3-phosphate acyltransferase (C16:1) (EC 2.3.1.15), encoded by Avin_14930 or Avin_41290 or Avin_46960.
- Cis-hexadec-9-enoyl-[acyl-carrier protein] (n-C16:1) + 1-hexadec-9-enoyl-sn-glycerol 3-phosphate => 1,2-dihexadec-9-enoyl-sn-glycerol 3-phosphate + Acyl carrier protein in the cytosol. 1-hexadec-7-enoyl-sn-glycerol 3-phosphate O-acyltransferase (n-C16:1) (EC 2.3.1.51), encoded by Avin_00080 or Avin_06030 or Avin_37770.
- NAD+ + D-Mannitol 1-phosphate <=> H+ + D-Fructose 6-phosphate + NADH in the cytosol. Mannitol-1-phosphate 5-dehydrogenase (EC 1.1.1.17), no gene assigned.
- NAD+ + D-Sorbitol 6-phosphate <=> H+ + D-Fructose 6-phosphate + NADH in the cytosol. Sorbitol-6-phosphate dehydrogenase (EC 1.1.1.140), encoded by Avin_22030.
- L-Malate + Ubiquinone-8 => Ubiquinol-8 + Oxaloacetate in the cytosol. Malate dehydrogenase (ubiquinone 8 as acceptor), encoded by Avin_04080 or Avin_41330.
- NAD+ + L-Malate => Pyruvate + NADH + CO2 in the cytosol. Malic enzyme (NAD) (EC 1.1.1.38, 1.1.1.39), encoded by Avin_43250 or Avin_45330.
- H+ + 1-hydroxy-2-methyl-2-(E)-butenyl 4-diphosphate + NADH => NAD+ + H2O + Isopentenyl diphosphate in the cytosol. 1-hydroxy-2-methyl-2-(E)-butenyl 4-diphosphate reductase (ipdp) (EC 1.17.1.2), encoded by Avin_11810.
- Farnesyl diphosphate + 5 Isopentenyl diphosphate => All-trans-Octaprenyl diphosphate + 5 Diphosphate in the cytosol. Octaprenyl pyrophosphate synthase (EC 2.5.1.90), encoded by Avin_40810.
- 4-Hydroxybenzoate + All-trans-Octaprenyl diphosphate => Diphosphate + 3-Octaprenyl-4-hydroxybenzoate in the cytosol. Hydroxybenzoate octaprenyltransferase (EC 2.5.1.39), encoded by Avin_48510.
- H+ + 3-Octaprenyl-4-hydroxybenzoate => 2-Octaprenylphenol + CO2 in the cytosol. Octaprenyl-hydroxybenzoate decarboxylase (EC 4.1.1.98), encoded by Avin_47400.
- H+ + O2 + 2-Octaprenylphenol + NADPH => NADP+ + H2O + 2-Octaprenyl-6-hydroxyphenol in the cytosol. 2-Octaprenylphenol hydroxylase (NADPH), encoded by Avin_47310.
- 0.5 O2 + 2-Octaprenylphenol => 2-Octaprenyl-6-hydroxyphenol in the cytosol. 2-Octaprenylphenol hydroxylase, encoded by Avin_45430.
- H+ + All-trans-Octaprenyl diphosphate + 1,4-Dihydroxy-2-naphthoate => Diphosphate + 2-Demethylmenaquinol 8 + CO2 in the cytosol. 1,4-dihydroxy-2-naphthoate octaprenyltransferase (EC 2.5.1.74), encoded by Avin_08040.
- 2-C-methyl-D-erythritol 2,4-cyclodiphosphate + NADH => NAD+ + H2O + 1-hydroxy-2-methyl-2-(E)-butenyl 4-diphosphate in the cytosol. 2C-methyl-D-erythritol 2,4 cyclodiphosphate dehydratase, encoded by Avin_40290.
- Chorismate => Prephenate in the cytosol. Chorismate mutase (EC 5.4.99.5), encoded by Avin_15830.
- H+ + Prephenate => Phenylpyruvate + H2O + CO2 in the cytosol. Prephenate dehydratase (EC 4.2.1.51, 4.2.1.91), encoded by Avin_15830.
- NAD+ + Prephenate => 3-(4-Hydroxyphenyl)pyruvate + NADH + CO2 in the cytosol. Prephenate dehydrogenase (EC 1.3.1.12), encoded by Avin_15850.
- Chorismate => Isochorismate in the cytosol. Isochorismate synthase (EC 5.4.4.2), encoded by Avin_21220.
- Isochorismate + H2O => Pyruvate + 2,3-Dihydro-2,3-dihydroxybenzoate in the cytosol. Isochorismatase (EC 3.3.2.1), encoded by Avin_21200.
- NAD+ + 2,3-Dihydro-2,3-dihydroxybenzoate <=> H+ + 2,3-Dihydroxybenzoate + NADH in the cytosol. 2,3-dihydro-2,3-dihydroxybenzoate dehydrogenase (EC 1.3.1.28), encoded by Avin_21180.
- H+ + ATP + 2,3-Dihydroxybenzoate => (2,3-Dihydroxybenzoyl)adenylate + Diphosphate in the cytosol. 2,3-dihydroxybenzoate adenylate synthase (EC 2.7.7.58), encoded by Avin_21210.
- Chorismate => 4-Hydroxybenzoate + Pyruvate in the cytosol. Chorismate pyruvate lyase (EC 4.1.3.40), encoded by Avin_48500.
- NAD+ + H2O + 4-Hydroxybenzaldehyde <=> 2 H+ + 4-Hydroxybenzoate + NADH in the cytosol. 4-hydroxybenzaldehyde dehydrogenase (EC 1.2.1.28, 1.2.1.64), encoded by Avin_14240.
- Chorismate + Ammonium => H+ + Anthranilate + H2O + Pyruvate in the cytosol. Anthranilate synthase 2 (EC 4.1.3.27), encoded by Avin_46640 and Avin_46130.
- Sedoheptulose 7-phosphate => D-Glycero-D-manno-heptose 7-phosphate in the cytosol. Sedoheptulose 7-phosphate isomerase (EC 5.3.1.28), encoded by Avin_13120.
- ATP + D-Glycero-D-manno-heptose 7-phosphate => H+ + ADP + D-Glycero-D-manno-heptose 1,7-bisphosphate in the cytosol. D-glycero-D-manno-heptose 7-phosphate kinase, encoded by Avin_44680.
- H2O + D-Glycero-D-manno-heptose 1,7-bisphosphate => Phosphate + D-Glycero-D-manno-heptose 1-phosphate in the cytosol. D-glycero-D-manno-heptose 1,7-bisphosphate phosphatase, encoded by Avin_00090.
- H+ + ATP + D-Glycero-D-manno-heptose 1-phosphate => Diphosphate + ADP-D-glycero-D-manno-heptose in the cytosol. D-glycero-D-manno-hepose 1-phosphate adenyltransferase (EC 2.7.7.70), encoded by Avin_44680.
- ATP + Sedoheptulose 7-phosphate => H+ + ADP + Sedoheptulose 1,7-bisphosphate in the cytosol. Phosphofructokinase (s7p) (EC 2.7.1, 2.7.1.11), encoded by Avin_23230.
- NAD+ + 5,6-dihydrouracil <=> H+ + Uracil + NADH in the cytosol. Dihydrouracil dehydrogenase (NAD) (EC 1.3.1.1), encoded by Avin_15830.
- 16 ATP + 16 H2O + 4 Ferredoxin (reduced form 4:2) + Nitrogen => 6 H+ + 16 ADP + 16 Phosphate + 2 Ammonium + Hydrogen + 4 Ferredoxin (oxidized form 4:2) in the cytosol. Nitrogenase, encoded by Avin_01380 and Avin_01480 and Avin_51010 and Avin_01620.
- H+ + CoA + CO2 + Ferredoxin (reduced form 4:2) + Methylcorrinoid iron sulfur protein => Acetyl-CoA + H2O + Ferredoxin (oxidized form 4:2) + Corrinoid Iron sulfur protein in the cytosol. CODH/Acetyl-CoA synthase (Wood-Ljundahl), no gene assigned.
- Reduced thioredoxin + UDP => DUDP + Oxidized thioredoxin + H2O in the cytosol. Ribonucleoside-diphosphate reductase (UDP) (EC 1.17.4.1), encoded by (Avin_00800 and Avin_00810) or (Avin_33290 and Avin_33300).
- Reduced thioredoxin + L-Methionine Sulfoxide => L-Methionine + Oxidized thioredoxin + H2O in the cytosol. L-methionine-S-oxide reductase (EC 1.8.4.13, 1.8.4.14), encoded by Avin_47420 and Avin_44940.
- Reduced thioredoxin + L-methionine-R-sulfoxide => L-Methionine + Oxidized thioredoxin + H2O in the cytosol. L-methionine-R-sulfoxide reductase (EC 1.8.4.14), encoded by (Avin_45140 and Avin_15440) or (Avin_47420 and Avin_15440).
- GDP + Reduced thioredoxin => DGDP + Oxidized thioredoxin + H2O in the cytosol. Ribonucleoside-diphosphate reductase (GDP) (EC 1.17.4.1), encoded by (Avin_04690 and Avin_14040) or Avin_51040.
- Hydrogen peroxide + Reduced thioredoxin => Oxidized thioredoxin + 2 H2O in the cytosol. Hydrogen peroxide reductase (thioredoxin) (EC 1.11.1.15, 1.11.1.16), encoded by (Avin_47420 and Avin_35360) or Avin_15450 or Avin_41100 or (Avin_45140 and Avin_35360).
- Fused thiol:disulfide interchange protein (oxidized) + Reduced thioredoxin => Fused thiol:disulfide interchange protein (reduced) + Oxidized thioredoxin in the cytosol. DsbD reductase, encoded by (Avin_45140 and Avin_06980) or (Avin_47420 and Avin_06980).